Slco4a1 (MGI:MGI:1351866)
Organism: Mus musculus
Type: Gene Ontology causal activity model

Annotated activities:
- Slco4a1 acts causally upstream of or within transmembrane transport [sequence orthology: GO_REF:0000008]
- Slco4a1 has transmembrane transporter activity [sequence orthology: GO_REF:0000008]
Other statements:
- Slco4a1 (located in plasma membrane) [sequence orthology: GO_REF:0000008]